# compound 13c [PMID: 30457869]
Type: synthetic organic

Targets:
neuraminidase 2 [NEU2] (inhibitor, inhibition; pIC50 5.4; human; PMID 30457869)
neuraminidase 2 [NEU2] (inhibitor, inhibition; pKi 5.7; human; PMID 30457869)